Ubiquinone and other terpenoid-quinone biosynthesis in Clostridioides difficile 630
Subsystem of Larocque2014 - Clostridium metabolic network reconstruction (BioModels MODEL1407050000), a genome-scale metabolic model of Clostridioides difficile 630. It holds 10 reactions.

1. tyrosine:2-oxoglutarate aminotransferase, EC 2.6.1.1, 2.6.1.9
   2-oxoglutarate + L-tyrosine <=> L-glutamate + 3-(4-hydroxyphenyl)pyruvate  (cytosol)

2. all-trans-octaprenyl-diphosphate synthase, EC 2.5.1.90
   all-trans-heptaprenyl diphosphate + isopentenyl diphosphate => all-trans-octaprenyl diphosphate + diphosphate  (cytosol)

3. all-trans-polyprenyl diphosphate:1,4-dihydroxy-2-naphthoate polyprenyltransferase, EC 2.5.1.74
   all-trans-octaprenyl diphosphate + 1,4-dihydroxy-2-naphthoate => CO2 + diphosphate + 2-demethylmenaquinone  (cytosol)

4. S-adenosyl-L-methione:demethylmenaquinone methyltransferase, EC 2.1.1.163
   S-adenosyl-L-methionine + 2-demethylmenaquinone => S-adenosyl-L-homocysteine + menaquinone  (cytosol)

5. NADH:menaquinone oxidoreductase, EC 1.6.5.2
   NADH + H+ + menaquinone <=> NAD+ + menaquinol  (cytosol)

6. isochorismate synthase, EC 5.4.4.2
   chorismate <=> isochorismate  (cytosol)

7. 2-succinyl-6-hydroxy-2,4-cyclohexadiene-1-carboxylate synthase, EC 2.2.1.9
   2-oxoglutarate + isochorismate <=> pyruvate + CO2 + 2-succinyl-6-hydroxy-2,4-cyclohexadiene-1-carboxylate  (cytosol)

8. hydro-lyase, EC 4.2.1.113
   2-succinyl-6-hydroxy-2,4-cyclohexadiene-1-carboxylate <=> H2O + 2-succinylbenzoate  (cytosol)

9. o-succinylbenzoate-CoA ligase, EC 6.2.1.26
   CoA + ATP + 2-succinylbenzoate => diphosphate + AMP + 2-succinylbenzoyl-CoA  (cytosol)

10. naphthoate synthase, EC 4.1.3.36
   2-succinylbenzoyl-CoA <=> CoA + 1,4-dihydroxy-2-naphthoate  (cytosol)